9,10-Epoxy-18-hydroxystearate (cpd20873) in ModelSEED biochemistry

formula C18H33O4, charge -1, mass 314.0; SMILES O=C([O-])CCCCCCCC1OC1CCCCCCCCO; InChIKey ITTPZDMHCNGAGQ-UHFFFAOYSA-M

Synonyms: 18,9(10)-HEpSTA(1-); 18-hydroxy-9,10-epoxy-octadecanoate; 18-hydroxy-9,10-epoxystearate; 8-[3-(8-hydroxyoctyl)oxiran-2-yl]octanoate; 9R,10S-epoxy-18-hydroxystearate

KEGG C19620; MetaCyc 910-EPOXY-18-HYDROXYSTEARATE; ChEBI 137457

Formed in:
- NADPH + O2 + H+ + cis-9,10-Epoxystearic acid => H2O + NADP + 9,10-Epoxy-18-hydroxystearate (rxn16291, EC 1.14.-.-, 1.14.13.-)
- Lipid hydroperoxide + 18-Hydroxyoleate <=> Alcohol + 9,10-Epoxy-18-hydroxystearate (rxn16303, EC 1.11.2.3)
- 18-Hydroxyoleate + A-LIPID-HYDROPEROXIDE <=> 9,10-Epoxy-18-hydroxystearate + Alcohols (rxn20994, EC 1.11.-.-)
- NADPH + O2 + 18-Hydroxyoleate => NADP + 9,10-Epoxy-18-hydroxystearate (rxn30772)
- O2 + cis-9,10-Epoxystearic acid + Reduced flavin <=> H2O + H+ + Flavin + 9,10-Epoxy-18-hydroxystearate (rxn41607)
- 18-Hydroxyoleate + A-LIPID-HYDROPEROXIDE <=> Alcohol + 9,10-Epoxy-18-hydroxystearate (rxn42893)
- O2 + cis-9,10-Epoxystearic acid + reduced [NADPH--hemoprotein reductase] <=> H2O + H+ + 9,10-Epoxy-18-hydroxystearate + oxidized [NADPH--hemoprotein reductase] (rxn53527)
Consumed in:
- H2O + 9,10-Epoxy-18-hydroxystearate <=> 9,10,18-Trihydroxystearate (rxn16304, EC 3.3.2.-)